AREG
Organism: Homo sapiens
Protein name: Amphiregulin

Ligands in cell-cell communication lists:
- EGFR (Epidermal growth factor receptor): listed by Baccin 2019 (via LIANA), OmniPath ligrecextra; most lists have ligand and receptor the other way round; PMID 16713569, 10085134
- ERBB3 (Receptor tyrosine-protein kinase erbB-3): listed by Baccin 2019 (via LIANA), OmniPath ligrecextra; most lists have ligand and receptor the other way round